MNXR165230: reaction in the MetaNetX namespace

Reaction: queuine (MNXM1104274) + H(+) (MNXM1) + aldehydo-D-ribose (MNXM732918) = queuosine (MNXM1364013) + H2O (WATER)
Mass and charge balanced.
Compounds:
- queuine (MNXM1104274; chebi:17433), C12H15N5O3, charge 0, SMILES NC1=NC2=C(C(=O)N1)C(CN[C@H]1C=C[C@H](O)[C@@H]1O)=CN2
- H(+) (MNXM1; mnx:PROTON), H, charge 1, SMILES [H+]
- aldehydo-D-ribose (MNXM732918; chebi:47014), C5H10O5, charge 0, SMILES O=C[C@H](O)[C@H](O)[C@H](O)CO
- queuosine (MNXM1364013; metacycM:CPD-13053), C17H24N5O7, charge 1, SMILES NC1=NC2=C(C(=O)N1)C(C[NH2+]C1C=C[C@H](O)[C@@H]1O)=CN2[C@@H]1O[C@H](CO)[C@@H](O)[C@H]1O
- H2O (WATER; mnx:WATER), H2O, charge 0, SMILES [H]O[H]
EC numbers: 3.2.2.M3

The same reaction in each source database:
- MetaCyc RXN-21033: queuosine + H2O => queuine + D-ribose
